Enzyme: hydroxylamine oxidase
EC 1.7.2.9
Class: Oxidoreductases > Acting on other nitrogenous compounds as donors > With a cytochrome as acceptor
Systematic name: hydroxylamine:ferricytochrome-c oxidoreductase (nitric acid-forming)
Also called: HOX

[Reaction]
hydroxylamine + 3 ferricytochrome c = nitric oxide + 3 ferrocytochrome c + 3 H+

[Reactions in KEGG]
Hydroxylamine + 3 Ferricytochrome c <=> Nitric oxide + 3 Ferrocytochrome c + 3 H+ (R10165)

[Substrates]
hydroxylamine; ferricytochrome c

[Products]
nitric oxide; ferrocytochrome c; H+

[Comment]
The enzyme, characterized from the anaerobic ammonium-oxidizing (anammox) bacterium Kuenenia stuttgartiensis, is very similar to EC 1.7.2.6, hydroxylamine dehydrogenase. Both enzymes are homotrimeric enzymes in which each subunit contains seven c-type hemes and one specialized P460-type heme that is bound to a tyrosine residue in an adjacent subunit. However, this enzyme catalyses only the 3 electron oxidation of hydroxylamine, forming nitric oxide, and is not capable of performing further oxidation to form nitrite.

[Orthologs]
hydroxylamine oxidase (hox, K00378)

[History]
EC 1.7.2.9 created 2021

[References]
Maalcke WJ et al. Structural basis of biological NO generation by octaheme oxidoreductases. J Biol Chem 289:1228-42 (2014) PMID:24302732
